# Glucobarbarin
KEGG compound C17274
Also called: 2(R)-Hydroxy-2-phenylethyl glucosinolate

Properties
Formula: C15H21NO10S2
Exact mass: 439.0607
Mol weight: 439.4579

Classification
Phytochemical compounds > Amino acid related compounds > Glucosinolates > Glucosinolates derived from phenylalanine
Glycosides > S-glycosides

Cross-references
PubChem: 96023679
ChEBI: 81001
NIKKAJI: J835.380H
